Organism: Homo sapiens

Complexes listed under this subunit:
[this subunit], PKN2 [PDB; PDB:4rrv]
[this subunit] x4 [PDB; PDB:3nay, PDB:3orx, PDB:5lvp, PDB:1w1h, PDB:3qc4, PDB:3orz]

Subunit: PDPK1